9-Demethylmunduserone (cpd14908) in ModelSEED biochemistry

formula C18H16O6, charge 0, mass 328.0; SMILES COc1cc2c(cc1OC)[C@@H]1C(=O)c3ccc(O)cc3O[C@@H]1CO2; InChIKey WXQDWUQQAGHKOV-SJORKVTESA-N

KEGG C16189; MetaCyc CPD-9533

Formed in:
- H+ + 7-Hydroxy-2',4',5'-trimethoxyisoflavone => 9-Demethylmunduserone (rxn07550)
- rot-2'-enonate => 9-Demethylmunduserone (rxn25335)